4-ethylaniline
Homo sapiens, Comparative Toxicogenomics Database, MeSH C056014

Interactions in context:
- [MPO protein co-treated with Hydrogen Peroxide co-treated with 5,5-dimethyl-1-pyrroline-1-oxide] results in increased metabolism of 4-ethylaniline (PMID 20199096)
- [[MPO protein co-treated with Hydrogen Peroxide co-treated with 5,5-dimethyl-1-pyrroline-1-oxide] results in increased metabolism of 4-ethylaniline] which results in increased expression of MPO protein modified form (PMID 20199096)
